Spermidine/putrescine transport system permease protein potB (potB, PA3608)

Organism: Pseudomonas aeruginosa PAO1
Location: Cell inner membrane; Multi-pass membrane protein
General function: Involved in transporter activity
Specific function: Required for the activity of the bacterial periplasmic transport system of putrescine and spermidine

Metabolites:
Adenosine triphosphate; ADP; Hydrogen ion; Phosphate; Putrescine; Spermidine; Water

Gene Ontology:
Component: cell part; membrane
Function: transporter activity
Process: establishment of localization; transport